Tetrachlorodibenzodioxin
Phasianus colchicus, Comparative Toxicogenomics Database, MeSH D013749

Tetrachlorodibenzodioxin results in increased activity of protein:
- AHR (PMID 22923492)

Tetrachlorodibenzodioxin results in increased expression of mRNA:
- CYP1A1 (PMID 19884122)
